dner (ZFIN:ZDB-GENE-130502-1)
Organism: Danio rerio
Type: Gene Ontology causal activity model

Annotated activities:
- dner acts causally upstream of or within negative regulation of neural precursor cell proliferation [PMID 23328254]
- dner acts causally upstream of or within neurogenesis [PMID 23328254]
- dner acts causally upstream of or within glial cell differentiation [PMID 23328254]
- dner acts causally upstream of or within negative regulation of glial cell proliferation [PMID 23328254]